KRTAP10-3: innate immunity interactions
Curated in InnateDB. Organism: Homo sapiens.

- AES interacts with KRTAP10-3 (physical association). two hybrid, PMID 25416956
- ALDH3B1 interacts with KRTAP10-3 (physical association). two hybrid, PMID 25416956
- ALPI interacts with KRTAP10-3 (physical association). two hybrid, PMID 25416956
- ALPP interacts with KRTAP10-3 (physical association). two hybrid, PMID 25416956
- AQP1 interacts with KRTAP10-3 (physical association). two hybrid, PMID 25416956
- AREG interacts with KRTAP10-3 (physical association). two hybrid, PMID 25416956
- BMP7 interacts with KRTAP10-3 (physical association). two hybrid, PMID 25416956
- BYSL interacts with KRTAP10-3 (physical association). two hybrid, PMID 25416956